# LEFTY2
Organism: Homo sapiens
Identifier: O00292
Protein name: Left-right determination factor 2

Regulation collected from pathway and interaction resources:
- POU5F1 (POU domain, class 5, transcription factor 1) induces transcription of LEFTY2 [ExTRI, NTNU.Curated, SIGNOR; PMID 17068183]
- POU5F1+SOX2 complex induces transcription of LEFTY2 [SIGNOR; PMID 31583686]
- hsa-miR-302a-3p targets the mRNA of LEFTY2 [miRTarBase, miRecords; PMID 21266536, 19386261]
- hsa-miR-302d targets the mRNA of LEFTY2 [miRTarBase; PMID 21266536]
- hsa-miR-373-3p targets the mRNA of LEFTY2 [miRTarBase; PMID 24709321]

Intercellular roles and location: extracellular, intracellular, ligand, ligand regulator, secreted